Reaction: 6 H+ + 6 NADPH + 6 O2 + 14-Demethyllanosterol <-> 8 H2O + 6 NADP+ + 2 CO2 + Zymosterol (SABIO-RK)